# FUS
Organism: Homo sapiens
Source: CancerGeneCensus, translocation partner

Members (2):
1. CREB3L1, CREB3L2